UBE3C (ubiquitin protein ligase E3C)
Homo sapiens, iPTMnet

Substrates (ubiquitination sites) (1):
- UBE3C (ubiquitin protein ligase E3C): K903 (UniProt); PMID 32039437
